Reaction class: C1x-C8x:*-*:C1y+C5x-C8x+C8y; C1y-C8x:O2b-*:C1x+O2x-C8x+O2x; C1y-C8y:*-*:C1a+C5x+O2x-C1a+C8y+O2x; C5x-C8y:*-*:C1y+C5x+O5x-C8y+C8y+O1a
KEGG reaction class RC03341 (atom-type changes at the reaction centre, the different atoms and the matched atoms)

Substrate-product pairs
  dTDP-3,4-dioxo-2,6-dideoxy-D-glucose / Maltol

Reactions
  dTDP-3,4-dioxo-2,6-dideoxy-D-glucose <=> Maltol + dTDP (R06443)
